# MAFK (MAF bZIP transcription factor K)

Organism: Homo sapiens
Source: CollecTRI
Content: signed transcription factor to target gene interactions collected from curated and text-mined resources

Activated targets (6):
- IL2 (interleukin 2): CytReg, ExTRI; PMID 11737266
- IL4 (interleukin 4): CytReg; PMID 11737266
- IL10 (interleukin 10): CytReg; PMID 25567680
- CXCL8 (C-X-C motif chemokine ligand 8): CytReg; PMID 25567680
- IL12B (interleukin 12B): CytReg; PMID 25567680
- TNF (tumor necrosis factor): CytReg; PMID 25567680

Repressed targets (2):
- PRDM1 (PR/SET domain 1): ExTRI, NTNU curated; PMID 17046816
- HMOX1 (heme oxygenase 1): ExTRI, NTNU curated; PMID 12356737, 22107958, 23737527

Targets with no sign in the literature, counted as activated by default (16):
- NQO1 (NAD(P)H quinone dehydrogenase 1): DoRothEA-A, ExTRI, HTRI, TRRUST; PMID 11013233, 12149651
- HPGDS (hematopoietic prostaglandin D synthase): ExTRI; PMID 14960151
- CD44 (CD44 molecule (IN blood group)): ExTRI; PMID 9893024
- CDKN2B (cyclin dependent kinase inhibitor 2B): ExTRI; PMID 17873901
- H2AC19 (H2A clustered histone 19): ExTRI; PMID 16024922
- IL6 (interleukin 6): CytReg; PMID 25567680
- MEN1 (menin 1): ExTRI; PMID 15640349
- CDK6 (cyclin dependent kinase 6): ExTRI; PMID 14508521
- HDC (histidine decarboxylase): ExTRI; PMID 8910469
- CRYZ (crystallin zeta): ExTRI; PMID 12149651
- CDKN2A (cyclin dependent kinase inhibitor 2A): ExTRI; PMID 17873901
- CDKN1B (cyclin dependent kinase inhibitor 1B): ExTRI; PMID 16740708
- HBB (hemoglobin subunit beta): ExTRI; PMID 10037736, 14747657, 18308612, 9478996
- CDKN2C (cyclin dependent kinase inhibitor 2C): ExTRI; PMID 15107819, 17442339, 17873901, 21076412
- CDK2 (cyclin dependent kinase 2): ExTRI; PMID 10692433
- GSTP1 (glutathione S-transferase pi 1): ExTRI; PMID 14960151
